Organism: Anaeromyxobacter dehalogenans (strain 2CP-C)

Sub-pathway: L-kynurenine from L-tryptophan
Step 1 of 2: Tryptophan 2,3-dioxygenase, gene kynA (Adeh_3165), UniProt Q2IEC3, EC 1.13.11.11
  L-tryptophan + O2 = N-formyl-L-kynurenine [RHEA:24536]
  Cofactors: heme
  Function: Heme-dependent dioxygenase that catalyzes the oxidative cleavage of the L-tryptophan (L-Trp) pyrrole ring and converts L-tryptophan to N-formyl-L-kynurenine. Catalyzes the oxidative cleavage of the indole moiety.
  Evidence for the pathway: by sequence model

Pathway: L-tryptophan degradation via kynurenine pathway (amino-acid degradation) in Anaeromyxobacter dehalogenans (strain 2CP-C).
